Dapsone
Rattus norvegicus, Comparative Toxicogenomics Database, MeSH D003622

Dapsone metabolite results in decreased expression of protein:
- Abcc2, Slc4a2 (PMID 15863252)

Dapsone results in decreased activity of protein:
- Cat (PMID 18602405)

Interactions in context:
- [SOD2 co-treated with CYP3A4] affects the susceptibility to Dapsone (PMID 19501153)

Effects on cell and tissue processes:
- Dapsone affects detection of oxidative stress, in Liver (PMID 24486436)
- Dapsone results in increased response to oxidative stress, in Liver (PMID 18602405)
